Brain-derived neurotrophic factor (BDNF)
Organism: Homo sapiens
Source: NetPath pathway

Members (128):
ACACB, ADAM17, AKT1, APC, BAD, BDNF, CAMK1, CAMK2A, CAMK4, CASP3, CDC42, CDH2, CDK5, CDKL5, CFL1, CNR1, CPE, CREB1, CRTC1, CSNK2A1, CTNNB1, DLG1, DOCK3, DOK5, DPYSL2, EEF2, EIF2S1, EIF2S2, EIF4E, EIF4EBP1, ELK1, FOXO3, FRS2, FRS3, FYN, GABRB3, GRB2, GRIA1, GRIA2, GRIA3, GRIN1, GRIN2B, GRIP1, GSK3A, GSK3B, HRAS, IGF2BP1, ILK, IRS1, IRS2
JAK2, JUN, KCNA3, KCNN2, KIDINS220, KSR1, LINGO1, MAP2K5, MAP3K2, MAPK1, MAPK10, MAPK14, MAPK3, MAPK7, MAPK8, MAPK9, MAPT, MARCKS, MEF2C, MTOR, NCAM1, NCF1, NCF2, NCK1, NCK2, NFATC4, NFKB1, NFKBIA, NGF, NGFR, NSF, NTF3, NTRK1, NTRK2, NTRK3, PDPK1, PIK3R1, PIK3R2, PLCG1, PPP2CA, PRKAA1, PRKAA2, PRKCD, PTK2B, PTPN11, PTPRF, RAB3A, RAC1, RAF1, RANBP9
RAP1A, RASGRF1, RELA, RHOG, RPS6, RPS6KA1, RPS6KA3, RPS6KA5, RPS6KB1, SH2B2, SHC1, SHC2, SHC3, SHC4, SIRPA, SORT1, SQSTM1, STAT1, STAT3, STAT5A, STAT5B, SYN1, TIAM1, TRAF6, TSC2, VAV2, VAV3, YBX1